# PKP2 mutation
KEGG variant 5318v1, Homo sapiens
Type: Loss of function
Gene: PKP2  plakophilin-2 isoform 2b

Variations
- mutations; OmimVar: 602861

Networks
- Cytoskeleton in muscle cells (nt06539)
- Cornified envelope formation (nt06545)
- Cadherin signaling (nt06549)

Diseases
- Arrhythmogenic right ventricular cardiomyopathy (H00293)

References
- Gerull B et al. Mutations in the desmosomal protein plakophilin-2 are common in arrhythmogenic right ventricular cardiomyopathy. Nat Genet 36:1162-4 (2004) doi:10.1038/ng1461
